Ortholog: Rho guanine nucleotide exchange factor 12
KEGG ortholog K07532
Symbol: ARHGEF12, LARG

## Pathways
- Vascular smooth muscle contraction (map04270)
- Axon guidance (map04360)
- Axon regeneration (map04361)
- Platelet activation (map04611)
- C-type lectin receptor signaling pathway (map04625)
- Regulation of actin cytoskeleton (map04810)
- Pathogenic Escherichia coli infection (map05130)
- Yersinia infection (map05135)
- Tuberculosis (map05152)
- Human cytomegalovirus infection (map05163)
- Pathways in cancer (map05200)
- Proteoglycans in cancer (map05205)

## Functional classification
- KEGG Orthology (KO) > Brite Hierarchies > Protein families: genetic information processing > Membrane trafficking
- Membrane trafficking > Others > Rho GTPase associated proteins > Rho guanine nucleotide exchange factors (GEFs)

## Genes in model organisms
- Homo sapiens (human): ARHGEF12
- Mus musculus (house mouse): Arhgef12
- Drosophila melanogaster (fruit fly): RhoGEF2
- Caenorhabditis elegans (nematode): rhgf-1
- Rattus norvegicus (rat): Arhgef12
- Danio rerio (zebrafish): arhgef12a, arhgef12b

## Cross-references
- GO: 0005085

## References
- Kourlas PJ et al. Identification of a gene at 11q23 encoding a guanine nucleotide exchange factor: evidence for its fusion with MLL in acute myeloid leukemia. Proc Natl Acad Sci U S A 97:2145-50 (2000) doi:10.1073/pnas.040569197
